Network view of TGF-beta signaling pathway alterations in colorectal and ovarian cancer
Large-scale integrative network-based analysis identifies common pathways disrupted by copy number alterations across cancers. Tae Hyun Hwang, et al. BMC Genomics. 2013;14:440-440. PMC3703268, F6

Network view of TGF-beta signaling pathway alterations in colorectal and ovarian cancer. (A) Network view of genes altered by copy number changes in colorectal cancer in the TGF-beta signaling pathway (diamond nodes) or genes directly interacting with TGF-beta signaling genes (circular nodes) based on the protein-protein interaction database. (B) The same network view for ovarian cancer. Size of node represents frequency of amplification or deletion in patient population. Color of node indicates whether gene is amplified (red), deleted (green), or unchanged (gray). Lines indicate interactions. Blue dotted line separates genes within the pathway from genes that interact with the pathway based on the protein-protein interaction database.

Candidate Homo sapiens genes, from OCR of the figure and alias matching: MYBL2, NCOA3, CLU, PPP2R2A, E2F1, SMAD4, NDRG1, TGFBR1, MAPRE1, MAP3K7, HSF1, CREBBP, HNF4A, TGFBR2, APC, NCOR1, SKIL, MAPK3, MYC, MAP2K1, SMAD2, CPNE1, SMAD3, ZNF7, SMAD7, ZFYVE9, EP300, TGIF2, TRIB1, FOXH1, TTPAL, MAP2K4, NCOA6
